Reaction: 1,2-Diacyl-sn-glycerol(18:1(9Z)/18:3(6Z,9Z,12Z)) (MNXM1091547) + H2O (WATER) = 1-monoacylglycerol (18:1(9Z)) (MNXM147360) + (6Z,9Z,12Z)-octadecatrienoate (MNXM3995)
Not balanced or not checked.
Compounds:
- 1,2-Diacyl-sn-glycerol(18:1(9Z)/18:3(6Z,9Z,12Z)) (MNXM1091547; biggM:12dgr1819Z183n6)
- H2O (WATER; mnx:WATER), H2O, charge 0, SMILES [H]O[H]
- 1-monoacylglycerol (18:1(9Z)) (MNXM147360; biggM:mag1819Z)
- (6Z,9Z,12Z)-octadecatrienoate (MNXM3995; chebi:32391), C18H29O2, charge -1, SMILES CCCCC/C=C\C/C=C\C/C=C\CCCCC(=O)[O-]

The same reaction in each source database:
- BiGG: H+ + Gamma-linolenic acid + 1-monoacylglycerol (18:1(9Z)) = H2O H2O + 1,2-Diacyl-sn-glycerol(18:1(9Z)/18:3(6Z,9Z,12Z))

Names: Diacylglycerol acylhydrolase (18:1(9Z)/18:3(6Z,9Z,12Z))

Source identifiers: BiGG DAGAH_OLE_GLNA_c
MetaNetX MNXR155536
